Reaction: Cl- + 2 H+ + FAD + Malbrancheamide B <-> FADH2 + Malbrancheamide (SABIO-RK)

Malbranchea aurantiaca: Acting on paired donors with incorporation of molecular oxygen (EC 1.14), malA (L0E155). Source: Function and Structure of MalA/MalA', Iterative Halogenases for Late-Stage C-H Functionalization of Indole Alkaloids (PMID 28777910).
  - Cl- + FAD + Malbrancheamide B + H+ => Malbrancheamide + FADH2; rate law Michaelis-Menten; recombinant; concentration(Malbrancheamide B) 1e-06 to 6e-05 M, kcat 0.002 ± 0.0005 s^-1, concentration(unknown compound) 1.1e-06 M, concentration(Cl-) 0.05 M, kcat/Km(Malbrancheamide B) 455.5 ± 0.5 M^-1 s^-1, concentration(FAD) 0.0001 M, Km(Malbrancheamide B) 4.4e-06 ± 1.1e-06 M